Possible Homo sapiens genes, matched automatically to the figure's text: TRADD, FADD, TRAF2, BID, APAF1

Caption: Image based in an analysis of the gene expression matrix in the Ingenuity database for Systems Pathways Analysis (IPA) .
Paper: Whole Genome Gene Expression Analysis Reveals Casiopeína-Induced Apoptosis Pathways. Alejandra Idan Valencia-Cruz, et al. PLoS One. 2013;8(1):e54664. PMC3561376, Figure 6
Pathway figure: Whole Genome Gene Expression Analysis Reveals Casiopeína-Induced Apoptosis Pathways
